WNTS AND TGFB IN SYNAPTOGENESIS: OLD FRIENDS SIGNALLING AT NEW PLACES
WNTS AND TGFβ IN SYNAPTOGENESIS: OLD FRIENDS SIGNALLING AT NEW PLACES. Mary Packard, et al. Nat Rev Neurosci. ;4(2):113-120. PMC3503525, F3

a, b | During Drosophila neuromuscular (NMJ) development, precise apposition of the pre- and postsynaptic molecular components is required for bouton maturation and subsequent expansion. New boutons bud out from existing mature boutons to adjust for an increase in target muscle size. c, d | New buds expand and subsequently mature in tune with a synchronous folding of the postsynaptic membrane into the subsynaptic reticulum (SSR). Recent observations at the Drosophila NMJ demonstrate crucial roles for the Wnt and transforming growth factor-β (TGFβ) signal transduction pathways in these processes–. e | In the absence of Wingless (Wg) function, fewer synapses form, and those that do form fail to develop pre- and postsynaptic densities, T-bars and postsynaptic SSR. The presynaptic cytoskeletal network appears to be destabilized, and postsynaptic glutamate receptors (GluR) are not correctly localized. f | wit mutant synapses have normal SSR and apparently normal GluR localization. However, they have presynaptic defects such as an increase in the number of T-bars per presynaptic density, abnormal apposition of pre- and postsynaptic densities, and an abnormal appearance of presynaptic T-bars. These studies indicate a presynaptic role for the TGFβ type II receptor, Wit, which functions as a part of a retrograde signalling mechanism to adjust the size of the presynaptic arborization to the postsynaptic muscle size. By contrast, Wg is secreted by presynaptic boutons, and seems to function in an anterograde fashion to control the correct positioning of active zones and postsynaptic SSR, as well as bouton number. Together, they coordinate synapse development by regulating bouton budding, cytoskeletal stability, number of functional active zones, folding of the postsynaptic muscle membrane, and levels of pre- and postsynaptic molecules, including GluRs and cell adhesion molecules. DFz2, Drosophila Frizzled 2; Spin, Spinster.

Automatic matches of the figure's words to Drosophila melanogaster gene names (unchecked): futsch, wit, spin, wg
